fatostatin
Chlorocebus, Comparative Toxicogenomics Database, MeSH C545733

Effects on cell and tissue processes:
- fatostatin results in decreased viral process, in Vero Cells (PMID 28507114)
